A biosynthetic gene cluster
Organism: Kutzneria albida DSM 43870 (NCBI taxon 1449976)
Biosynthetic class: PKS, Type II arylpolyene (ketide length 2)
Locus: CP007155.1, positions 2434017-2449085. Evidence linking the locus to the compound: Heterologous expression [doi:10.3762/bjoc.20.1]
Annotation: completeness partial, quality high, entry pending.

Genes, in cluster order
- cmaR (KALB_2246, AHH95615.1): LysR family transcription regulator. predicted role: regulatory
- cmaF (KALB_2247, AHH95616.1): integral membrane protein. predicted role: transport
- cmaG (KALB_2248, AHH95617.1): flavodoxin/nitric oxide synthase
- cmaI (KALB_2249, AHH95618.1): 2-amino-4,5-dihydroxy-6-one-heptanoic acid-7-phosphate synthase
- cmaH (KALB_2250, AHH95619.1): 3-amino-4-hydroxybenzoic acid synthase
- cmaA1 (KALB_2251, AHH95620.1): acyl-CoA ligase. predicted role: biosynthetic, additional; domain order AMP-binding
- cmaA2 (KALB_2252, AHH95621.1): carrier protein. predicted role: biosynthetic, additional; domain order PP-binding
- cmaA3 (KALB_2253, AHH95622.1): carrier protein. predicted role: biosynthetic, additional; domain order PP-binding
- cmaA4 (KALB_2254, AHH95623.1): ketosynthase. predicted role: biosynthetic, additional; domain order PKS_KS(Iterative-KS)
- cmaA5 (KALB_2255, AHH95624.1): chain length factor
- cmaA6 (KALB_2256, AHH95625.1): AMP-binding enzyme. predicted role: biosynthetic, additional; domain order AMP-binding
- cmaB (KALB_2257, AHH95626.1): hypothetical protein
- cmaA7 (KALB_2258, AHH95627.1): dehydrogenase. predicted role: biosynthetic, additional; domains RmlD_sub_bind
- cmaE (KALB_2259, AHH95628.1): nitrosuccinate synthase
- cmaD (KALB_2260, AHH95629.1): nitrosuccinate lyase. predicted role: biosynthetic, additional; EC 5.5.1.2

References: doi:10.3762/bjoc.20.1

This cluster makes p-coumaric acid (MIBiG BGC0003075).

Compounds
- p-coumaric acid: C9H8O3, 164.0473 Da; class Linear polyketide; SMILES C1=CC(=CC=C1C=CC(=O)O)O; structure evidence: Experimental values match with authentic standard [doi:10.3762/bjoc.20.1]; database ids pubchem:637542